Organism: Homo sapiens
Source: CORUM
Cell line: Ishikawa cells, Hec-251 cells, Hec6 cells
Purification: coimmunoprecipitation
Reference: PMID 26841870

Subunits (3):
- EP300 (EP300 lysine acetyltransferase): Histone acetyltransferase p300
- SOX4 (SRY-box transcription factor 4): Transcription factor SOX-4
- CTNNB1 (catenin beta 1): Catenin beta-1

Complex: Sox4-beta-catenin-p300 complex
Synonyms: SOX4-CTNNB1-EP300 complex
Functions: positive regulation of DNA-binding transcription factor activity
Disease: Uterine carcinosarcoma (PMID:26841870).
